Relations of Homo sapiens AGAP6 in Comparative Toxicogenomics Database, through Pathway Commons

AGAP6 is affected by 17beta-estradiol [PMID 31614463]; N(alpha)-methyl-L-tryptophan [PMID 31054353]; benzo[a]pyrene [PMID 27901495]; bisphenol A [PMID 36232920]; cisplatin [PMID 27594783]; crocidolite asbestos [PMID 29523930]; doxorubicin [PMID 29803840]; triclosan [PMID 30510588].